superpathway of chorismate metabolism

Organism: Saccharomyces cerevisiae S288C
Source: YeastPathways SGD 22.5

Identifier: ALL-CHORISMATE-PWY-1
Sub-pathways: superpathway of tetrahydrofolate biosynthesis and salvage; phenylalanine biosynthesis; tyrosine biosynthesis; superpathway of aromatic amino acid biosynthesis
Evidence: author statement

Summary:
Chorismate is an intermediate in the synthesis of the aromatic amino acids tyrosine, phenylalanine, and tryptophan and the vitamins, p-aminobenzoate and p-hydroxybenzoate. The series of reactions to chorismate, called the shikimate pathway, are common for all of the aforementioned compounds, at which point the pathway branches [PMID 1943992]. One branch proceeds to tryptophan, one to phenylalanine and tyrosine, one to p-aminobenzoate, and one to p-hydroxybenzoate [PMID 1943992].

Aromatic amino acid biosynthesis in S. cerevisiae is controlled by a combination of feedback inhibition, activation of enzyme activity, and regulation of enzyme synthesis [PMID 1943992]. The carbon flow through the pathways is regulated primarily at the initial step and the branching points by the terminal end-products. The initial step of chorismate biosynthesis can be catalyzed by two isoenzymes, one of which (ARO3) is inhibited by phenylalanine, and the other (ARO4) by tyrosine [PMID 1943992]. The first step in the phenylalanine-tyrosine branch is feedback inhibited by tyrosine and activated by tryptophan [PMID 1943992], and the first step in the tryptophan branch is feedback inhibited by tryptophan. The transcriptional activator GCN4 regulates most of the genes encoding for the aromatic amino acid biosynthetic enzymes.

Reaction steps:
[chorismate biosynthesis]
1. phosphoenolpyruvate + D-erythrose 4-phosphate + H2O => 3-deoxy-D-arabino-heptulosonate 7-phosphate + phosphate (EC 2.5.1.54; DAHPSYN-RXN)
   enzyme: 3-deoxy-7-phosphoheptulonate synthase, encoded by ARO4 (YBR249C)
   enzyme: 3-deoxy-D-arabine-heptulosonate-7-phosphate synthase, encoded by ARO3 (YDR035W)
2. 3-deoxy-D-arabino-heptulosonate 7-phosphate => phosphate + 3-dehydroquinate (EC 4.2.3.4; 3-DEHYDROQUINATE-SYNTHASE-RXN)
   enzyme: 3-dehydroquinate synthase, encoded by ARO1 (YDR127W); evidence: experimental, PMID 6355828
3. 3-dehydroquinate => H2O + 3-dehydroshikimate (EC 4.2.1.10; 3-DEHYDROQUINATE-DEHYDRATASE-RXN)
   enzyme: 3-dehydroquinate dehydratase, encoded by ARO1 (YDR127W); evidence: experimental, PMID 6355828
4. H+ + 3-dehydroshikimate + NADPH => NADP+ + shikimate (EC 1.1.1.25; SHIKIMATE-5-DEHYDROGENASE-RXN)
   enzyme: shikimate dehydrogenase, encoded by ARO1 (YDR127W); evidence: experimental, PMID 6355828
5. shikimate + ATP => H+ + shikimate 3-phosphate + ADP (EC 2.7.1.71; SHIKIMATE-KINASE-RXN)
   enzyme: shikimate kinase, encoded by ARO1 (YDR127W); evidence: experimental, PMID 6355828
6. shikimate 3-phosphate + phosphoenolpyruvate => 5-enolpyruvoyl-shikimate 3-phosphate + phosphate (EC 2.5.1.19; 2.5.1.19-RXN)
   enzyme: 3-phosphoshikimate 1-carboxyvinyltransferase, encoded by ARO1 (YDR127W); evidence: experimental, PMID 6355828
7. 5-enolpyruvoyl-shikimate 3-phosphate => phosphate + chorismate (EC 4.2.3.5; CHORISMATE-SYNTHASE-RXN)
   enzyme: chorismate synthase, encoded by ARO2 (YGL148W)
[phenylalanine biosynthesis]
8. chorismate => prephenate (EC 5.4.99.5; CHORISMATEMUT-RXN)
   enzyme: chorismate mutase, encoded by ARO7 (YPR060C)
9. H+ + prephenate => keto-phenylpyruvate + H2O + CO2 (EC 4.2.1.51; PREPHENATEDEHYDRAT-RXN)
   enzyme: prephenate dehydratase, encoded by PHA2 (YNL316C)
10. keto-phenylpyruvate + L-glutamate <=> L-phenylalanine + 2-oxoglutarate (EC 2.6.1.1, 2.6.1.57, 2.6.1.27; RXN-10814)
   enzyme: L-phenylalanine:2-oxoglutarate aminotransferase, encoded by ARO8 (YGL202W); cofactors: pyridoxal 5'-phosphate; evidence: experimental, PMID 9491082
11. keto-phenylpyruvate + L-alanine <=> L-phenylalanine + pyruvate (EC 2.6.1.58; 2.6.1.58-RXN)
   enzyme: L-phenylalanine:pyruvate aminotransferase, encoded by ARO9 (YHR137W); evidence: experimental, PMID 6763508
   follows step 9
[L-tryptophan biosynthesis]
12. chorismate + L-glutamine => H+ + anthranilate + L-glutamate + pyruvate (EC 4.1.3.27; ANTHRANSYN-RXN)
   enzyme: anthranilate synthase, encoded by TRP2 (YER090W) + TRP3 (YKL211C)
13. N-(5-phosphoribosyl)-anthranilate + diphosphate => anthranilate + 5-phospho-α-D-ribose 1-diphosphate (EC 2.4.2.18; PRTRANS-RXN)
   enzyme: anthranilate phosphoribosyl transferase, encoded by TRP4 (YDR354W)
14. N-(5-phosphoribosyl)-anthranilate => 1-(o-carboxyphenylamino)-1'-deoxyribulose 5'-phosphate (EC 5.3.1.24; PRAISOM-RXN)
   enzyme: N-(5'-phosphoribosyl)-anthranilate isomerase, encoded by TRP1 (YDR007W)
15. H+ + 1-(o-carboxyphenylamino)-1'-deoxyribulose 5'-phosphate => (1S,2R)-1-C-(indol-3-yl)glycerol 3-phosphate + CO2 + H2O (EC 4.1.1.48; IGPSYN-RXN)
   enzyme: indole-3-glycerol phosphate synthase, encoded by TRP3 (YKL211C)
16. (1S,2R)-1-C-(indol-3-yl)glycerol 3-phosphate + L-serine => L-tryptophan + H2O + D-glyceraldehyde 3-phosphate (EC 4.2.1.20; TRYPSYN-RXN)
   enzyme: tryptophan synthetase, encoded by TRP5 (YGL026C)
[tyrosine biosynthesis]
17. L-tyrosine + 2-oxoglutarate <=> 4-hydroxyphenylpyruvate + L-glutamate (EC 2.6.1.1, 2.6.1.57, 2.6.1.5, 2.6.1.27; TYROSINE-AMINOTRANSFERASE-RXN)
   enzyme: L-tyrosine:2-oxoglutarate aminotransferase, encoded by ARO8 (YGL202W); cofactors: pyridoxal 5'-phosphate; evidence: experimental, PMID 9491082
   follows step 19
18. NADP+ + prephenate => NADPH + CO2 + 4-hydroxyphenylpyruvate (EC 1.3.1.13; PREPHENATE-DEHYDROGENASE-NADP+-RXN)
   no enzyme is linked to this step in the database
   follows step 8
19. 4-hydroxyphenylpyruvate + L-alanine <=> L-tyrosine + pyruvate (EC 2.6.1.58; RXN3O-4157)
   enzyme: L-tyrosine:pyruvate aminotransferase, encoded by ARO9 (YHR137W); evidence: experimental, PMID 9491082
   follows step 17
[superpathway of tetrahydrofolate biosynthesis and salvage]
20. GTP + H2O => H+ + formate + 7,8-dihydroneopterin 3'-triphosphate (EC 3.5.4.16; GTP-CYCLOHYDRO-I-RXN)
   enzyme: GTP-cyclohydrolase I, encoded by FOL2 (YGR267C)
21. 7,8-dihydroneopterin 3'-triphosphate + H2O => H+ + 7,8-dihydroneopterin 3'-phosphate + diphosphate (EC 3.6.1.67; H2NEOPTERINP3PYROPHOSPHOHYDRO-RXN)
   no enzyme is linked to this step in the database
22. 7,8-dihydroneopterin 3'-phosphate + H2O => 7,8-dihydroneopterin + phosphate (EC 3.6.1; DIHYDRONEOPTERIN-MONO-P-DEPHOS-RXN)
   no enzyme is linked to this step in the database
23. 7,8-dihydroneopterin => glycolaldehyde + 6-(hydroxymethyl)-7,8-dihydropterin (EC 4.1.2.25; H2NEOPTERINALDOL-RXN)
   enzyme: dihydroneopterin aldolase, encoded by FOL1 (YNL256W)
24. 6-(hydroxymethyl)-7,8-dihydropterin + ATP => H+ + (7,8-dihydropterin-6-yl)methyl diphosphate + AMP (EC 2.7.6.3; H2PTERIDINEPYROPHOSPHOKIN-RXN)
   enzyme: 2-amino-4-hydroxy-6-hydroxymethyldihydropteridine pyrophosphokinase, encoded by FOL1 (YNL256W)
   follows step 27
25. L-glutamine + chorismate => 4-amino-4-deoxychorismate + L-glutamate (EC 2.6.1.85; PABASYN-RXN)
   enzyme: aminodeoxychorismate synthase, encoded by ABZ1 (YNR033W)
26. 4-amino-4-deoxychorismate => H+ + 4-aminobenzoate + pyruvate (EC 4.1.3.38; ADCLY-RXN)
   enzyme: aminodeoxychorismate lyase, encoded by ABZ2 (YMR289W)
27. 4-aminobenzoate + (7,8-dihydropterin-6-yl)methyl diphosphate => 7,8-dihydropteroate + diphosphate (EC 2.5.1.15; H2PTEROATESYNTH-RXN)
   enzyme: dihydro-6-hydroxymethylpterin pyrophosphokinase, encoded by FOL1 (YNL256W)
   follows step 24
28. L-glutamate + 7,8-dihydropteroate + ATP => H+ + 7,8-dihydrofolate monoglutamate + phosphate + ADP (EC 6.3.2.12; DIHYDROFOLATESYNTH-RXN)
   enzyme: dihydrofolate synthase, encoded by FOL3 (YMR113W)
29. L-serine + a tetrahydrofolate <=> glycine + a 5,10-methylenetetrahydrofolate + H2O (EC 2.1.2.1; GLYOHMETRANS-RXN)
   enzyme: glycine hydroxymethyltransferase, encoded by SHM1 (YBR263W); evidence: experimental, PMID 8132653
   enzyme: serine hydroxymethyltransferase, encoded by SHM2 (YLR058C); evidence: experimental, PMID 8132653
   follows step 32
30. glycine + a tetrahydrofolate + NAD+ => a 5,10-methylenetetrahydrofolate + ammonium + CO2 + NADH (EC 1.4.1.27; GCVMULTI-RXN)
   enzyme: glycine cleavage system, encoded by GCV3 (YAL044C) + GCV1 (YDR019C) + GCV2 (YMR189W) + LPD1 (YFL018C)
   follows step 32
31. a 5,10-methylenetetrahydrofolate + dUMP => dTMP + a 7,8-dihydrofolate (EC 2.1.1.45; THYMIDYLATESYN-RXN)
   enzyme: thymidylate synthase, encoded by CDC21 (YOR074C)
   follows step 29, 36
32. a 7,8-dihydrofolate + NADPH + H+ => a tetrahydrofolate + NADP+ (EC 1.5.1.3; DIHYDROFOLATEREDUCT-RXN)
   enzyme: dihydrofolate reductase, encoded by DFR1 (YOR236W)
   follows step 28
33. a tetrahydrofolate + ATP + formate => an N10-formyltetrahydrofolate + ADP + phosphate (EC 6.3.4.3; FORMATETHFLIG-RXN)
   enzyme: formate—tetrahydrofolate ligase, encoded by MIS1 (YBR084W), ADE3 (YGR204W)
   enzyme: formate—tetrahydrofolate ligase, encoded by ADE3 (YGR204W); evidence: PMID 1916088
34. an N10-formyltetrahydrofolate + H+ <=> a 5,10-methenyltetrahydrofolate + H2O (EC 3.5.4.9; METHENYLTHFCYCLOHYDRO-RXN)
   enzyme: trifunctional formate-tetrahydrofolate ligase/methenyltetrahydrofolate cyclohydrolase/methylenetetrahydrofolate dehydrogenase, encoded by ADE3 (YGR204W)
   enzyme: methenyltetrahydrofolate cyclohydrolase, encoded by MIS1 (YBR084W)
35. a 5,10-methylenetetrahydrofolate + NAD+ => a 5,10-methenyltetrahydrofolate + NADH (EC 1.5.1.15; 1.5.1.15-RXN)
   enzyme: NAD-dependent 5,10-methylenetetrahydrafolate dehydrogenase, encoded by MTD1 (YKR080W); evidence: PMID 8608153
   follows step 36
36. a 5,10-methenyltetrahydrofolate + NADPH <=> a 5,10-methylenetetrahydrofolate + NADP+ (EC 1.5.1.5; METHYLENETHFDEHYDROG-NADP-RXN)
   enzyme: methylenetetrahydrofolate dehydrogenase (NADP+), encoded by MIS1 (YBR084W), ADE3 (YGR204W)
   follows step 34
37. reaction without a stored equation (RXN3O-9789)

Genes (33): ARO4, ARO3, ARO1, ARO2, ARO7, PHA2, ARO8, ARO9, TRP2, TRP3, TRP4, TRP1, TRP5, FOL2, FOL1, ABZ1, ABZ2, FOL3, SHM1, SHM2, GCV3, GCV1, GCV2, LPD1, CDC21, DFR1, MIS1, ADE3, MTD1, TYR1, HIS5, MET13, MET12
